RAD9A (Homo sapiens): relations recorded in Comparative Toxicogenomics Database
Gene-to-gene relations here were derived automatically, often by joining two papers through a shared chemical. They need not mean that one gene acts on the other.

RAD9A is affected by 2-palmitoylglycerol [PMID 37199045]; 4,4'-sulfonyldiphenol [PMID 29389661]; Arsenic Trioxide [PMID 20862710]; FR900359 [PMID 37730182]; N-acetyl-L-cysteine [PMID 33971260]; Nonidet P-40 [PMID 26552463]; aflatoxin B1 [PMID 30157460]; aristolochic acid A [PMID 33212167]; benzo[e]pyrene [PMID 30157460]; bisphenol A [PMID 28751236, 29389661, 30352284]; bromoacetate [PMID 19753638]; calycosin [PMID 24455688]; carmustine [PMID 15980968]; coumarin [PMID 35688186]; deguelin [PMID 33512557]; methapyrilene [PMID 30157460]; methyl methanesulfonate [PMID 23649840]; myristicin [PMID 24792648]; paracetamol [PMID 33971260]; rotenone [PMID 18191903]; taurine [PMID 16579726]; temozolomide [PMID 31758290]; theophylline [PMID 16083514]; trichostatin A [PMID 23770000]; tunicamycin [PMID 29453283].
RAD9A is affected by valproic acid [PMID 29154799].
RAD9A is in a complex with AR; ESR1.